MNXR129983: reaction in the MetaNetX namespace

Reaction: SSKQ-N-(2,4-dinitrophenyl)ethylenediamine + 2-Aminobenzoyl-KSR = 2-Aminobenzoyl-KSRSSKQ-N-(2,4-dinitrophenyl)ethylenediamine + H2O
Not balanced or not checked.
Compounds:
- SSKQ-N-(2,4-dinitrophenyl)ethylenediamine (MNXM162280; sabiorkM:25604)
- 2-Aminobenzoyl-KSR (MNXM165794; sabiorkM:25610)
- 2-Aminobenzoyl-KSRSSKQ-N-(2,4-dinitrophenyl)ethylenediamine (MNXM165795; sabiorkM:25637)
- H2O (WATER; mnx:WATER), H2O, charge 0, SMILES [H]O[H]
EC numbers: 3.4.21

The same reaction in each source database:
- SABIO-RK 10725: H2O + 2-Aminobenzoyl-KSRSSKQ-N-(2,4-dinitrophenyl)ethylenediamine = SSKQ-N-(2,4-dinitrophenyl)ethylenediamine + 2-Aminobenzoyl-KSR
